Ulcerative_Colitis_Lymphocyte
Organism: Homo sapiens
SIGNOR pathway: SIGNOR-ULCERATIVE_COLITIS_LYMPHOCYTE

In Ulcerative Colitis, IL-4 production in lymphocytes is increased by the transcription factor GATA-3, which also blocks IL-12 production and, consequently, TH1 polarization. TH2 lymphocytes produce three types of cytokines: IL-4, IL-5, and IL-13, which perpetuate inflammation.

Causal relations, from stimulus to outcome:
- JAK1 (Tyrosine-protein kinase JAK1) is a component of JAK1/STAT1/STAT3 (complex).
  Evidence (PMID 15284024; Mus musculus): Stimulation of EGFR induces Tyr701 phosphorylation of STAT1 and initiates complex formation of STAT1 and STAT3 with JAK1 and JAK2. Thereafter, the STATs translocate to the nucleus within 15 min.
- IL4 (Interleukin-4) [extracellular] up-regulates IL4R [receptor] by binding.
  Evidence (PMID 10219247; in vitro): Nterleukin-4 (il-4) is a principal regulatory cytokine during an immune response and a crucial determinant for allergy and asthma. Il-4 binds with high affinity and specificity to the ectodomain of the il-4 receptor alpha chain (il4-bp).
- IL4 [extracellular] up-regulates the activity of IL4R [receptor] by binding.
  Evidence (PMID 18852293; Homo sapiens, macrophage): IL-4 signals through the type I (IL-4Ralpha/common gamma-chain [gammac]) and the type II (IL-4Ralpha/-13Ralpha1) IL-4 receptors, whereas IL-13 utilizes only the type II receptor.
- IL5 (Interleukin-5) [extracellular] up-regulates IL5RA [receptor] by binding.
  Evidence (PMID 8567620; in vitro): Single chain and wt il5 also had similar binding affinity for soluble il5 receptor alpha chain, the specificity subunit of the il5 receptor, as measured kinetically with an optical biosensor.
- 9-cis-retinoic acid (chemical) up-regulates the activity of FOXP3 [nuclear factor] by transcriptional regulation (indirect).
  Evidence (PMID 18684916; Homo sapiens, culture condition:CD4+ cell): RA enhances TGF-β signaling by increasing the expression and phosphorylation of Smad3 and this translates into increased Foxp3 expression.
- LCK (Tyrosine-protein kinase Lck) up-regulates the activity of CD3 (complex) by phosphorylation.
  Evidence (PMID 8626561; Homo sapiens): The binding of Lck to the tyrosine-phosphorylated zeta chain of the TcR would serve to strengthen the interaction of the associated CD4 and the TcR complex, leading to increased avidity for the antigen-major histocompatibility protein complex
- LCK up-regulates the activity of TCR (complex) [receptor] by phosphorylation.
  Evidence (PMID 2470098; Mus musculus): Last, we demonstrate directly that members of the CD3 complex, including the gamma, delta, and epsilon chains, as well as a putative zeta subunit, can be phosphorylated at tyrosine residues by the CD4/CD8.p56lck complex.
- AP1 (complex: FOS, JUN) [nuclear factor] up-regulates the activity of CD3 (complex) by binding.
  Evidence (PMID 16473826; Homo sapiens): When T cells encounter antigens via the T cell antigen receptor (TCR), information about the quantity and quality of antigen engagement is relayed to the intracellular signal transduction machinery. The TCR itself lacks a significant intracellular domain. Instead, it is associated with CD3 molecules that contain intracellular signaling domains that couple the TCR/CD3 complex to the downstream signaling machinery.
- AP1 (complex) [nuclear factor] up-regulates the activity of Immune_response (phenotype) (indirect).
  Evidence (PMID 21561061; Homo sapiens): AP-1 regulates transcription of many genes involved in viralpathogenesis, including pro-inflammatory and antiviral cytokineslike IL-6,33IL-8,34RANTES,35MCP-1,19interferons,9etc., thatare characteristic of an infection. SARS pathology is the result ofan exacerbated pro-inflammatory immune response by cytokinesin the lungs of patients and in infected animal models.
- IL4R (Interleukin-4 receptor subunit alpha) [receptor] up-regulates the activity of JAK2 by phosphorylation.
  Evidence (PMID 18852293; Homo sapiens, macrophage): Downstream intracellular signaling from the IL-4IL-4Rc complex involves activation of the Jak1 and Jak3 kinases, phosphorylation of the Stat6 transcription factor, and activation of the insulin receptor substrate (IRS)-2 and Dok2-signaling intermediates. IL-13 initially binds to IL-13R1 with intermediate affinity, and then heterodimerizes with IL-4R. The IL-13IL-13R1IL-4R complex activates the Tyk2, Jak2, and Jak1 kinases and Stat6.
- IL4R [receptor] up-regulates JAK1 by binding.
  Evidence (PMID 12704343; Homo sapiens, T-lymphocyte, macrophage, monocyte, muscle, lung, smooth muscle): IL-4Rα, γc, and IL-13Rα1 all contain proline-rich box-1 regions that bind jak1, jak3, and tyk2, respectively. Il-4 uses the type ii receptor, and IL-13R1 Binds tyk2. Il-13 results in activation of jak1 and tyk2 in hematopoietic and nonhematopoietic cells.
- IL5RA (Interleukin-5 receptor subunit alpha) [receptor] up-regulates the activity of JAK2 by phosphorylation.
  Evidence (PMID 7602114; Homo sapiens): Jak 2 is physically associated with the IL-5b receptor. The binding of IL-5 to its receptor results in tyrosine phosphorylation and activation of Jak 2 tyrosine kinase within 1 to 3 min.
- IL5RA [receptor] up-regulates ERK1/2 (protein family) (indirect).
  Evidence (PMID 21106848; Homo sapiens): Human blood eosinophils exhibit a hyperactive phenotype in response to chemotactic factors after cell priming with IL-5 family cytokines. Earlier work has identified ERK1/2 as molecular markers for IL-5 priming
- FOXP3 (Forkhead box protein P3) [nuclear factor] increases the expression of IL10 [extracellular] by transcriptional regulation (indirect).
  Evidence (PMID 24315995; Homo sapiens, T-lymphocyte): FoxP3, a lineage-specification factor, executes its multiple activities mostly through transcriptional regulation of target genes. We identified an interleukin-10 (IL-10)-producing FoxP3(+) T regulatory cell population that contributes to IL-10-dependent type 2 cytokine bias in breast-cancer patients. Although genetic ablation of FOXP3 inhibited IL10 transcription, genome-wide analysis ruled out its role as a transcription factor for IL10
- FOXP3 [nuclear factor] up-regulates T-reg_differentiation (phenotype) (indirect).
  Evidence (PMID 15785758; Homo sapiens): Viewed as a whole, the available data demonstrate essential involvement of Foxp3 in the development and function of CD4 + CD25 + T reg cells.
- JAK2 (Tyrosine-protein kinase JAK2) up-regulates the activity of STAT5A [nuclear factor] by phosphorylation.
  Evidence (PMID 9575217; Homo sapiens, macrophage): Jak2 kinase induces tyrosine phosphorylation, dimerization, nuclear translocation, and dna binding of a concomitantly expressed stat5 protein
- JAK2 up-regulates the activity of STAT6 [nuclear factor] by phosphorylation.
  Evidence (PMID 9852261; Homo sapiens): Stat6 activation is mediated through jak1 and jak2 tyrosine kinases.
- JAK1 up-regulates the activity of STAT6 [nuclear factor] by phosphorylation.
  Evidence (PMID 23124025; Homo sapiens, macrophage): IL-4-stimulated Stat6 activation is mediated by Jak1 whereas Tyk2 is required for Stat6 activation in IL-13-treated monocytes
- ERK1/2 (protein family: MAPK3, MAPK1) up-regulates Proliferation (phenotype) (indirect).
  Evidence (PMID 11602185; Homo sapiens, monocyte, skeletal muscle): The GM-CSF promoted cell survival and proliferation correlated with MEK-1 dependent ERK1/2, Elk-1 and CREB phosphorylation and Egr-1, c-Fos expression as well as with increased STAT-5, AP-1, c-Myb and NF-kappaB DNA-binding.
- JAK1/STAT1/STAT3 (complex: JAK1, STAT1/STAT3) up-regulates Proliferation (phenotype) (indirect).
  Evidence (PMID 30029643; Homo sapiens): In summary, our results indicate IL-15 can stimulate the proliferation of FAPs through Jak-STAT pathway.
- STAT6 (Signal transducer and activator of transcription 6) [nuclear factor] up-regulates M2_polarization (phenotype) [extracellular] (indirect).
  Evidence (PMID 22025054; Homo sapiens): IL-4R signals through a JAKSTAT6 pathway, and many of the genes associated with mouse M2 macrophages are regulated by STAT6, including arginase 1 (Arg1), macrophage mannose receptor 1 (Mrc1; also known as Cd206), resistin-like-? (Retnla; also known as Fizz1) and chitinase 3-like 3 (Chi3l3; also known as Ym1).
- STAT6 [nuclear factor] up-regulates GATA3 [nuclear factor].
  Evidence (PMID 12947222; Homo sapiens): GATA-3 plays a central role in regulating Th1 and Th2 cell differentiation. Upon interleukin (IL)-4 binding to its receptor, GATA-3 is induced through the action of Stat6
- STAT5A (Signal transducer and activator of transcription 5A) [nuclear factor] up-regulates FOXP3 [nuclear factor].
  Evidence (PMID 18270368; Homo sapiens): We demonstrate that the signal transducer and activator of transcription 5 (STAT5)-signaling cytokines, IL-2, IL-15 and to a lesser extent IL-7, induce FOXP3 up-regulation in vitro in activated human Teff cell
- STAT5A [nuclear factor] up-regulates Proliferation (phenotype) (indirect).
  Evidence (PMID 10072077; Homo sapiens): Here, we demonstrate that, while lymphoid development is normal, Stat5a/b mutant peripheral T cells are profoundly deficient in proliferation and fail to undergo cell cycle progression or to express genes controlling cell cycle progression
- GATA3 (Trans-acting T-cell-specific transcription factor GATA-3) [nuclear factor] increases the expression of IL4 [extracellular] by transcriptional regulation (indirect).
  Evidence (PMID 12876556; Homo sapiens, T-lymphocyte): Initiation of transcription of the gene encoding IL-4 in naive T(H) cells is regulated by the T(H) 2-specific transcription factor GATA3
- GATA3 [nuclear factor] up-regulates the activity of T-lymphocyte_diff (phenotype) (indirect).
  Evidence (PMID 22267605; Mus musculus): Transcription factor GATA-3 is known to be vital for the development of T cells at multiple stages in the thymus and for Th2 differentiation in the peripheral organs
- GATA3 [nuclear factor] down-regulates TBX21 (indirect).
  Evidence (PMID 16386358; Homo sapiens): Conversely, T-bet is capable of inhibiting GATA-3 (Szabo et al., 2000). The mutual inhibition between GATA-3 and T-bet ensures that Th1 and Th2 cells express one or the other molecule (T-bet in Th1, and GATA-3 in Th2), but not both

Genes: CD247, CD3D, CD3E, CD3G, FOS, FOXP3, GATA3, IL10, IL4, IL4R, IL5, IL5RA, JAK1, JAK2, JUN, LCK, MAPK1, MAPK3, STAT1, STAT3, STAT5A, STAT6, TBX21, TRAC, TRBC1